Intracellular demand in Escherichia coli BL21(DE3)
Subsystem of iEC1356_Bl21DE3, a genome-scale metabolic model of Escherichia coli BL21(DE3). It holds 8 reactions.
The model file names no subsystems; reactions are grouped by the subsystem or pathway that their identifiers have in BiGG, VMH, KEGG or MetaCyc, so a group may be only a fragment of its pathway.

Boundary reactions, cytosol, leaves the system: P-Cresol; 5'-deoxyribose; Aminoacetaldehyde; S-Adenosyl-4-methylthio-2-oxobutanoate; (2R,4S)-2-methyl-2,3,3,4-tetrahydroxytetrahydrofuran; Oxamate; 4-Hydroxy-benzyl alcohol; 4-hydroxy-5-methyl-3(2H)-furanone.